Caption: Model for the loss of synapses caused by stress and rapid induction of synaptic connections by ketamine. Synaptic connections in the PFC are maintained by normal circuit activity, but are decreased by chronic stress exposure, which also reduces the expression of BDNF. Ketamine can rapidly reverse the effects of stress by causing a burst of glutamate that causes a fast synaptogenic response. This is thought to occur via blockade of tonic firing GABAergic interneurons that express NMDA receptors. Ketamine induction of synapses requires BDNF and activation of the mTOR signaling pathway, which regulates the synthesis of new synaptic proteins, including glutamate AMPA receptors. The cycling of AMPA receptors to the membrane is also regulated by GSK-3β, a target of lithium that has been implicated in the actions of ketamine. Although relatively stable, the new synapses reverse after 7–10 days, consistent with the time course for relapse of depressed patients after a single dose of ketamine. The effects of stress on synaptic connections can also be influenced by exercise, enriched environment, and coping mechanisms.
Paper: Neurobiology of Stress, Depression, and Rapid Acting Antidepressants: Remodeling Synaptic Connections. Ronald S. Duman. Depress Anxiety. ;31(4):291-296. PMC4432471, F1
Pathway figure: Model for the loss of synapses caused by stress and rapid induction of synaptic connections by ketamine
